Reaction: corticosterone:NAD+ 11-oxidoreductase
KEGG reaction R03847

[Equation]
Corticosterone + NAD+ <=> 11-Dehydrocorticosterone + NADH + H+

[Compounds]
* NAD+ (C00003, C21H28N7O14P2)
* NADH (C00004, C21H29N7O14P2)
* H+ (C00080, H)
* Corticosterone (C02140, C21H30O4)
* 11-Dehydrocorticosterone (C05490, C21H28O4)

[Substrate-product pairs]
* NAD+ / NADH (RC00001)
* Corticosterone / 11-Dehydrocorticosterone (RC00154)

[Pathways]
* Steroid hormone biosynthesis (map00140)

[Enzymes]
* (EC 1.1.1.-)

[Orthologs]
* corticosteroid 11-beta-dehydrogenase isozyme 2 (HSD11B2, K00071): human HSD11B2

[Comment]
* NADP+ (see R03848)

[Cross-references]
* RHEA: 42207
